MNXR170959: reaction in the MetaNetX namespace

Reaction: 3alpha-hydroxy-3,5-dihydro-ML-236C carboxylate = ML-236C carboxylate + H2O
Mass and charge balanced.
Compounds:
- 3alpha-hydroxy-3,5-dihydro-ML-236C carboxylate (MNXM746658; chebi:142046), C18H29O5, charge -1, SMILES C[C@@H]1[C@H](CC[C@@H](O)C[C@@H](O)CC(=O)[O-])[C@H]2CCCCC2=C[C@H]1O
- ML-236C carboxylate (MNXM746659; chebi:142047), C18H27O4, charge -1, SMILES C[C@H]1C=CC2=CCCC[C@@H]2[C@H]1CC[C@@H](O)C[C@@H](O)CC(=O)[O-]
- H2O (WATER; mnx:WATER), H2O, charge 0, SMILES [H]O[H]

The same reaction in each source database:
- Rhea 57628: 3alpha-hydroxy-3,5-dihydro-ML-236C carboxylate = ML-236C carboxylate + H2O
